Level of organisation: Cellular
Cell type: eukaryotic cell
Component: process angiogenesis (GO:0001525), action increased
Upstream events: Increased, Proliferation (Endothelial cells); Increased, Migration (Endothelial Cells)
Taxa (evidence): Homo sapiens
Life stages: Adults
Sex: Mixed

Name: Increased, Angiogenesis
Key event 1213, AOP-Wiki

Part of:
- Estrogen receptor activation leading to breast cancer (AOP 200, as key event)

How it works:
The formation of new vessels in cancer

How it is measured or detected:
it is measured in vivo through the measurment of the number or density of vessels in fat pads.

Taxonomic applicability:
breast cancer mice
breast cancer human